MNXR133976: reaction in the MetaNetX namespace

Reaction: succinyl-CoA + D-glutamate = N-Succinyl-D-glutamate + CoA
Not balanced or not checked.
Compounds:
- succinyl-CoA (MNXM1104774; chebi:57292), C25H35N7O19P3S, charge -5, SMILES CC(C)(COP(=O)([O-])OP(=O)([O-])OC[C@H]1O[C@@H](N2C=NC3=C2N=CN=C3N)[C@H](O)[C@@H]1OP(=O)([O-])[O-])[C@@H](O)C(=O)NCCC(=O)NCCSC(=O)CCC(=O)[O-]
- D-glutamate (MNXM331; chebi:29986), C5H8NO4, charge -1, SMILES [NH3+][C@H](CCC(=O)[O-])C(=O)[O-]
- N-Succinyl-D-glutamate (MNXM164965; sabiorkM:24583)
- CoA (MNXM727276; chebi:57287), C21H32N7O16P3S, charge -4, SMILES CC(C)(COP(=O)([O-])OP(=O)([O-])OC[C@H]1O[C@@H](N2C=NC3=C2N=CN=C3N)[C@H](O)[C@@H]1OP(=O)([O-])[O-])[C@@H](O)C(=O)NCCC(=O)NCCS
EC numbers: 2.3.1

The same reaction in each source database:
- SABIO-RK 9763: Succinyl-CoA + D-Glutamate = Coenzyme A + N-Succinyl-D-glutamate
